RPL18A (SGD:S000005480)
GO-CAM causal activity model. Organism: Saccharomyces cerevisiae S288C.

Annotated activities:
- RPL18A acts in cytoplasmic translation [curator inference: PMID 11983894]
- RPL18A has structural constituent of ribosome [curator inference: PMID 11983894]
Other statements:
- RPL18A (part of cytosolic large ribosomal subunit) [direct assay: PMID 11983894]